Organism: Azoarcus olearius

Sub-pathway: CMP-3-deoxy-D-manno-octulosonate from 3-deoxy-D-manno-octulosonate and CTP
Step 1 of 1: 3-deoxy-manno-octulosonate cytidylyltransferase, gene kdsB (azo1472), UniProt A1K5I4, EC 2.7.7.38
  3-deoxy-alpha-D-manno-oct-2-ulosonate + CTP = CMP-3-deoxy-beta-D-manno-octulosonate + diphosphate [RHEA:23448]
  Location: Cytoplasm
  Evidence for the pathway: by sequence model

Pathway: CMP-3-deoxy-D-manno-octulosonate biosynthesis (nucleotide-sugar biosynthesis) in Azoarcus olearius.
